# Succinate dehydrogenase complex II, mitochondrial

Organism: Mus musculus
Source: CORUM
Purification: mass spectrometry studies of complexes; coimmunoprecipitation
Reference: PMID 16120479

The enzyme complex is a heterotetramer divided into three domains: SDHA, the catalytic domain; SDHB, the electron transfer subunit; SDHC/SDHD, the dimeric membrane anchor that contains beta-type heme.

Subunits (4):
- Sdha (succinate dehydrogenase complex, subunit A, flavoprotein (Fp)): Succinate dehydrogenase [ubiquinone] flavoprotein subunit, mitochondrial
- Sdhb (succinate dehydrogenase complex, subunit B, iron sulfur (Ip)): Succinate dehydrogenase [ubiquinone] iron-sulfur subunit, mitochondrial
- Sdhc (succinate dehydrogenase complex, subunit C, integral membrane protein): Succinate dehydrogenase cytochrome b560 subunit, mitochondrial
- Sdhd (succinate dehydrogenase complex, subunit D, integral membrane protein): Succinate dehydrogenase [ubiquinone] cytochrome b small subunit, mitochondrial

Synonyms: Succinate ubiquinone oxidoreductase; Succinate dehydrogenase complex II (EC 1.3.5.1), mitochondrial
Functions: polyol metabolic process; carboxylic acid metabolic process; oligosaccharide catabolic process; glycoside catabolic process; generation of precursor metabolites and energy; iron-sulfur cluster binding; hydrogen transport; respiratory electron transport chain; mitochondrial inner membrane
Disease: Paraganglioma syndrome type 4 is caused by a mutation in the SDHB gene (PMID:17143317).
